ILV6 (SGD:S000000515)
GO-CAM causal activity model. Organism: Saccharomyces cerevisiae S288C.

Annotated activities:
- ILV6 has enzyme regulator activity [direct assay: PMID 8972574]
- ILV6 acts in branched-chain amino acid biosynthetic process [direct assay: PMID 8972574]
Other statements:
- ILV6 (contributes to acetolactate synthase activity) [mutant phenotype: PMID 16390333]
- ILV6 (located in mitochondrial nucleoid) [direct assay: PMID 15692048]
- ILV6 (located in mitochondrion) [high throughput direct assay: PMID 16823961]
- ILV6 (part of acetolactate synthase complex) [direct assay: PMID 10213630]